Oxsr1 (MGI:MGI:1917378)
Organism: Mus musculus
Type: Gene Ontology causal activity model

Annotated activities:
- Oxsr1 has protein binding; input Slc12a1 [physical interaction: PMID 12386165]
- Oxsr1 has protein binding; input Slc12a6 [physical interaction: PMID 12386165]
- Oxsr1 has protein binding; input Slc12a2 [physical interaction: PMID 12386165]